# FBXO45 (F-box protein 45)

Organism: Homo sapiens
Source: UbiBrowser, known E3 ligase substrates

E3 family: F-box

Substrates (8):
- FBXW7 (F-box and WD repeat domain containing 7): FBXO45 binds to a conserved acidic N-terminal motif of FBXW7 specifically under a prolonged delay in mitosis, leading to ubiquitylation and subsequent proteasomal degradation of FBXW7 by the FBXO45-MYCBP2 E3 ubiquitin ligase; PMID 31285543
- PAWR (pro-apoptotic WT1 regulator): PMID 24992930
- SNAI1 (snail family transcriptional repressor 1): PMID 25460509
- SNAI2 (snail family transcriptional repressor 2): PMID 25460509
- TP73 (tumor protein p73): Importantly, SCF(FBXO45) ubiquitylates p73 both in vivo and in vitro; PMID 19581926
- TWIST1 (twist family bHLH transcription factor 1): PMID 25460509
- ZEB1 (zinc finger E-box binding homeobox 1): Atypical ubiquitin E3 ligase complex Skp1-Pam-Fbxo45 controls the core epithelial-to-mesenchymal transition-inducing transcription factors.; PMID 25460509
- ZEB2 (zinc finger E-box binding homeobox 2): Atypical ubiquitin E3 ligase complex Skp1-Pam-Fbxo45 controls the core epithelial-to-mesenchymal transition-inducing transcription factors.; PMID 25460509
